EC 3.5.1.94: gamma-glutamyl-gamma-aminobutyrate hydrolase

Other names: gamma-glutamyl-GABA hydrolase
Class: Hydrolases (EC 3.-.-.-) > Acting on carbon-nitrogen bonds, other than peptide bonds (EC 3.5.-.-) > In linear amides (EC 3.5.1.-)
Reaction catalysed:
- 4-(gamma-L-glutamylamino)butanoate + H2O = 4-aminobutanoate + L-glutamate
Rhea reactions: 4-(gamma-L-glutamylamino)butanoate + H2O = 4-aminobutanoate + L-glutamate (RHEA:19737)
Comments:
- Forms part of a novel putrescine-utilizing pathway in Escherichia coli, in which it has been hypothesized that putrescine is first glutamylated to form gamma-glutamylputrescine, which is oxidized to 4-(gamma-glutamylamino)butanal and then to 4-(gamma-glutamylamino)butanoate.
- Also can catalyze the reactions of EC 3.5.1.35 and EC 3.5.1.65.
Pathways recorded on its proteins:
- Amine and polyamine degradation; putrescine degradation; 4-aminobutanoate from putrescine (4)

Swiss-Prot proteins (4 in 4 organisms):
- Escherichia coli (strain K12): puuD (P76038)
- Escherichia coli O157:H7: puuD (Q8X7G2)
- Shigella flexneri: puuD (Q83LB6)
- Shigella sonnei (strain Ss046): puuD (Q3Z146)
